SGPL1 (Homo sapiens): relations recorded in Recon X
The pairs below are inferred automatically from reactions and complexes. Any citations are for those, not for the pair itself.

SGPL1 catalyses a step that follows the step catalysed by AK1 [PMID 1459, 8132483, 14598172, 18406340]; AK5 [PMID 1459, 8132483, 9434148, 14598172, 18406340]; AK7 [PMID 1459, 8132483, 14598172, 18406340]; ALDH1A3 [PMID 11579996, 11946484, 13163064, 15105273, 15659606]; ALDH3A1 [PMID 11579996, 11946484, 13163064, 15105273, 15659606]; ALDH3B1 [PMID 11579996, 11946484, 13163064, 15105273, 15659606]; ALDH3B2 [PMID 11579996, 11946484, 13163064, 15105273, 15659606]; ATP6V0A1 [PMID 1459, 8132483, 10224039, 12628346, 14598172, 18406340]; ATP6V0A2 [PMID 1459, 8132483, 10224039, 12628346, 14598172, 18406340]; ATP6V0A4 [PMID 1459, 8132483, 10224039, 12628346, 14598172, 18406340]; ATP6V0B [PMID 1459, 8132483, 10224039, 12628346, 14598172, 18406340]; ATP6V0C [PMID 1459, 8132483, 10224039, 12628346, 14598172, 18406340]; ATP6V0D1 [PMID 1459, 8132483, 10224039, 12628346, 14598172, 18406340]; ATP6V0D2 [PMID 1459, 8132483, 10224039, 12628346, 14598172, 18406340]; ATP6V0E1 [PMID 1459, 8132483, 10224039, 12628346, 14598172, 18406340]; ATP6V1A [PMID 1459, 8132483, 10224039, 12628346, 14598172, 18406340]; ATP6V1B1 [PMID 1459, 8132483, 10224039, 12628346, 14598172, 18406340]; ATP6V1B2 [PMID 1459, 8132483, 10224039, 12628346, 14598172, 18406340]; ATP6V1C1 [PMID 1459, 8132483, 10224039, 12628346, 14598172, 18406340]; ATP6V1C2 [PMID 1459, 8132483, 10224039, 12628346, 14598172, 18406340]; ATP6V1D [PMID 1459, 8132483, 10224039, 12628346, 14598172, 18406340]; ATP6V1E1 [PMID 1459, 8132483, 10224039, 12628346, 14598172, 18406340]; ATP6V1E2 [PMID 1459, 8132483, 10224039, 12628346, 14598172, 18406340]; ATP6V1F [PMID 1459, 8132483, 10224039, 12628346, 14598172, 18406340]; ATP6V1G1 [PMID 1459, 8132483, 10224039, 12628346, 14598172, 18406340].
SGPL1 catalyses a step that follows the step catalysed by ATP6V1G2 [PMID 1459, 8132483, 10224039, 12628346, 14598172, 18406340]; ATP6V1G3 [PMID 1459, 8132483, 10224039, 12628346, 14598172, 18406340]; ATP6V1H [PMID 1459, 8132483, 10224039, 12628346, 14598172, 18406340]; COASY [PMID 13163064, 15105273, 15659606]; GCDH [PMID 13163064, 15105273, 15659606]; GLYCTK [PMID 220505, 5671058, 13163064, 15105273, 15659606]; GUK1 [PMID 1459, 8132483, 14598172, 18406340]; NADK [PMID 1459, 8132483, 14598172, 18406340]; NME1 [PMID 1459, 8132483, 14598172, 18406340]; NME1-NME2 [PMID 1459, 8132483, 14598172, 18406340]; NME2 [PMID 1459, 8132483, 14598172, 18406340]; NME3 [PMID 1459, 8132483, 14598172, 18406340]; NME4 [PMID 1459, 8132483, 14598172, 18406340]; NME5 [PMID 1459, 8132483, 14598172, 18406340]; NME6 [PMID 1459, 8132483, 14598172, 18406340]; NME7 [PMID 1459, 8132483, 14598172, 18406340]; NUDT2 [PMID 1459, 7767787, 8132483, 9479504, 14598172, 18406340]; PKLR [PMID 1459, 8132483, 14598172, 18406340]; PKM [PMID 1459, 8132483, 14598172, 18406340]; PPCDC [PMID 11923312, 13163064, 15105273, 15659606]; SLC25A19 [PMID 1459, 8132483, 11226231, 14598172, 18406340]; SLC25A4 [PMID 1459, 8132483, 14598172, 18406340]; TCIRG1 [PMID 1459, 8132483, 10224039, 12628346, 14598172, 18406340]; TMEM54 [PMID 1459, 8132483, 14598172, 18406340].
SGPL1 catalyses a step that precedes the step catalysed by ACAA1 [PMID 8584017, 11018465, 14570870]; ACAA2 [PMID 8584017, 11018465, 14570870]; ACAT1 [PMID 8584017, 11018465, 14570870]; ACAT2 [PMID 8584017, 11018465, 14570870]; ADCY1 [PMID 1459, 1427768, 7860067, 7959689, 8076676, 8132483 and 11 more]; ADCY10 [PMID 1459, 1427768, 7860067, 7959689, 8076676, 8132483 and 11 more]; ADCY3 [PMID 1459, 1427768, 7860067, 7959689, 8076676, 8132483 and 11 more]; ADCY4 [PMID 1459, 1427768, 7860067, 7959689, 8076676, 8132483 and 11 more]; ADCY5 [PMID 1459, 1427768, 7860067, 7959689, 8076676, 8132483 and 11 more]; ADCY6 [PMID 1459, 1427768, 7860067, 7959689, 8076676, 8132483 and 11 more]; ADCY7 [PMID 1459, 1427768, 7860067, 7959689, 8076676, 8132483 and 11 more]; ADCY9 [PMID 1459, 1427768, 7860067, 7959689, 8076676, 8132483 and 11 more]; AK1 [PMID 1459, 8132483, 14598172, 18406340]; AK5 [PMID 1459, 8132483, 9434148, 14598172, 18406340]; AK7 [PMID 1459, 8132483, 14598172, 18406340]; ALDH1A3 [PMID 11579996, 11946484, 13163064, 15105273, 15659606]; ALDH3A1 [PMID 11579996, 11946484, 13163064, 15105273, 15659606]; ALDH3B1 [PMID 11579996, 11946484, 13163064, 15105273, 15659606]; ALDH3B2 [PMID 11579996, 11946484, 13163064, 15105273, 15659606]; ATP6V0A1 [PMID 1459, 8132483, 10224039, 12628346, 14598172, 18406340]; ATP6V0A2 [PMID 1459, 8132483, 10224039, 12628346, 14598172, 18406340]; ATP6V0A4 [PMID 1459, 8132483, 10224039, 12628346, 14598172, 18406340]; ATP6V0B [PMID 1459, 8132483, 10224039, 12628346, 14598172, 18406340]; ATP6V0C [PMID 1459, 8132483, 10224039, 12628346, 14598172, 18406340]; ATP6V0D1 [PMID 1459, 8132483, 10224039, 12628346, 14598172, 18406340].
SGPL1 catalyses a step that precedes the step catalysed by ATP6V0D2 [PMID 1459, 8132483, 10224039, 12628346, 14598172, 18406340]; ATP6V0E1 [PMID 1459, 8132483, 10224039, 12628346, 14598172, 18406340]; ATP6V1A [PMID 1459, 8132483, 10224039, 12628346, 14598172, 18406340]; ATP6V1B1 [PMID 1459, 8132483, 10224039, 12628346, 14598172, 18406340]; ATP6V1B2 [PMID 1459, 8132483, 10224039, 12628346, 14598172, 18406340]; ATP6V1C1 [PMID 1459, 8132483, 10224039, 12628346, 14598172, 18406340]; ATP6V1C2 [PMID 1459, 8132483, 10224039, 12628346, 14598172, 18406340]; ATP6V1D [PMID 1459, 8132483, 10224039, 12628346, 14598172, 18406340]; ATP6V1E1 [PMID 1459, 8132483, 10224039, 12628346, 14598172, 18406340]; ATP6V1E2 [PMID 1459, 8132483, 10224039, 12628346, 14598172, 18406340]; ATP6V1F [PMID 1459, 8132483, 10224039, 12628346, 14598172, 18406340]; ATP6V1G1 [PMID 1459, 8132483, 10224039, 12628346, 14598172, 18406340]; ATP6V1G2 [PMID 1459, 8132483, 10224039, 12628346, 14598172, 18406340]; ATP6V1G3 [PMID 1459, 8132483, 10224039, 12628346, 14598172, 18406340]; ATP6V1H [PMID 1459, 8132483, 10224039, 12628346, 14598172, 18406340]; COASY [PMID 13163064, 15105273, 15659606]; CYP4F2 [PMID 4703570, 9827430, 11018465, 14570870, 15060085]; CYP4F3 [PMID 4703570, 9827430, 11018465, 14570870, 15060085]; GCDH [PMID 13163064, 15105273, 15659606]; GUK1 [PMID 1459, 8132483, 14598172, 18406340]; HADHB [PMID 8584017, 11018465, 14570870]; MYO5B [PMID 8584017, 11018465, 14570870]; NADK [PMID 1459, 8132483, 14598172, 18406340]; NME1 [PMID 1459, 8132483, 14598172, 18406340]; NME1-NME2 [PMID 1459, 8132483, 14598172, 18406340].
SGPL1 catalyses a step that precedes the step catalysed by NME2 [PMID 1459, 8132483, 14598172, 18406340]; NME3 [PMID 1459, 8132483, 14598172, 18406340]; NME4 [PMID 1459, 8132483, 14598172, 18406340]; NME5 [PMID 1459, 8132483, 14598172, 18406340]; NME6 [PMID 1459, 8132483, 14598172, 18406340]; NME7 [PMID 1459, 8132483, 14598172, 18406340]; PKLR [PMID 1459, 8132483, 14598172, 18406340]; PKM [PMID 1459, 8132483, 14598172, 18406340]; RRM1 [PMID 1459, 8132483, 14598172, 14729598, 18406340]; RRM2 [PMID 1459, 8132483, 14598172, 14729598, 18406340]; SLC25A4 [PMID 1459, 8132483, 14598172, 18406340]; TCIRG1 [PMID 1459, 8132483, 10224039, 12628346, 14598172, 18406340]; TMEM54 [PMID 1459, 8132483, 14598172, 18406340]; VNN1 [PMID 10567687, 11491533, 13163064, 15105273, 15659606]; VNN2 [PMID 10567687, 11491533, 13163064, 15105273, 15659606]; VNN3P [PMID 10567687, 11491533, 13163064, 15105273, 15659606].
SGPL1 controls consumption of pantetheine [PMID 13163064, 15105273, 15659606]; pantetheine 4'-phosphate(2-) [PMID 13163064, 15105273, 15659606]; sphinganine 1-phosphate(1-) [PMID 11018465, 14570870, 18558101, 30090628, 30635364]; sphingosine 1-phosphate(1-) [PMID 11018465, 14570870, 18558101, 30090628, 30635364].
SGPL1 controls production of O-phosphonatoethanaminium(1-) [PMID 11018465, 14570870]; hexadecanal [PMID 11018465, 14570870, 18558101, 30090628, 30635364]; hexadecanoic acid [PMID 11018465, 14570870]; pantetheine [PMID 13163064, 15105273, 15659606]; pantetheine 4'-phosphate(2-) [PMID 13163064, 15105273, 15659606].
SGPL1 controls transport of the chemical ATP(4-) [PMID 1459, 8132483, 14598172, 18406340].